EC 1.14.13.25: methane monooxygenase (soluble) (BRENDA) (part 5 of 6)

Jones, J.C.; Banerjee, R.; Shi, K.; Aihara, H.; Lipscomb, J.D. Structural Studies of the Methylosinus trichosporium OB3b soluble methane monooxygenase hydroxylase and regulatory component complex reveal a transient substrate tunnel (2020), Biochemistry, 59, 2946-2961 .
Organisms: Methylosinus trichosporium
Protein: A0A2D2D5X0, A0A2D2D0T8, mmoC (Q53563), A0A2D2D0X7
Natural substrates and products: methane + NAD(P)H + H+ + O2 -> methanol + NAD(P)+ + H2O
Cofactors: FAD; NAD(P)H
Function: exogenous ligands bound to the diiron cluster of the sMMOH:MMOB complex induce conformational changes, structural analysis, overview. Bottlenecks between cavities are regulated by flexible residues. Bottleneck regulated by residues V105, F109, V285, and L289 is located between cavities 3 and 2. Cavity 2 is separated from the active site cavity 1 by another bottleneck controlled by residues L110, F188, L216, F282 and F286. Cavities 3 and 2 are connected in all of the Mt sMMOH and sMMOH:MMOB crystal structures. The MMOB binding-induced reorganization of the bottleneck residues L216 and L110 in sMMOH serves to isolate cavity 1 from cavity 2 in the complex. The pore is located between helices E and F and has been proposed to be involved in regulating the access of substrates and release of products (CH3OH) to and from the active site, respectively. The strictly conserved amino acids T213, N214, and E240 are considered the pore gating residues that regulate these processes. The pore is a uniquely polar region on the sMMOH surface as it is flanked by hydrophobic amino acids A210, V218, L237, L244, and M247 on helices E and F. The side chain of T213 lines the active site cavity and the hydroxyl moiety points towards the diiron cluster. Chemical reduction of the diiron cluster causes the middle of helix E to twist, resulting in T213 and N214 to shift 2.2 A and 3.2 A, respectively. The rotameric conformations of the hydrophobic residues V218, L244, and M247 are altered as well, helping to create a chemical environment that does not favor stable binding of water molecules to the region around the pore. MMOB binding to sMMOH causes structural rearrangement of the pore residues as well. The side chain of E240 is no longer solvent exposed, and instead, traverses the width of the Pore. This new conformation blocks the access of substrates through the Pore into the active site cavity. The side chain of T213 is shifted 2.2 A compared to its position in Mt sMMOHox and rotated about 180° compared to its position in Mt sMMOHred. This new conformation positions the side chain hydroxyl moiety of T213 to face away from the diiron cluster and form a hydrogen bond with E240. MMOB covers the pore while in complex with sMMOH, further limiting access to the active site by this route; physiological function (the metalloenzyme soluble methane monooxygenase (sMMO) consists of hydroxylase (sMMOH), regulatory (MMOB), and reductase components. When sMMOH forms a complex with MMOB, the rate constants are greatly increased for the sequential access of O2, protons, and CH4 to an oxygen-bridged diferrous metal cluster located in the buried active site)
Variants: kinetic analysis of MMOB mutants, overview; V39F (site-directed mutagenesis in the MMOB component, the mutant component variant nearly halts the reaction of the reconstituted sMMO system); V39R (site-directed mutagenesis in the MMOB component, the mutant component variant nearly halts the reaction of the reconstituted sMMO system); V41E (site-directed mutagenesis in the MMOB component, the mutant component variant nearly halts the reaction of the reconstituted sMMO system); V41F (site-directed mutagenesis in the MMOB component, the mutant component variant nearly halts the reaction of the reconstituted sMMO system); V41R (site-directed mutagenesis in the MMOB component, the mutant component variant nearly halts the reaction of the reconstituted sMMO system)
Crystal structure: diferric and diferrous states of both sMMOH and the sMMOH:MMOB complexes, X-ray diffraction structure determination and analysis at 1.52-2.35 A resolution, the structures are analyzed for O2 access routes enhanced when the complex forms. Evaluation of the structures of oxidized, diferric Mt sMMOH (sMMOHox, PDB:6VK6, 1.52 A), chemically reduced diferrous Mt sMMOH (sMMOHred, PDB:6VK7, 2.12 A), Mt sMMOHox:MMOB (form 1, PDB ID 6VK5, 1.86 A, and form 2, PDB ID 6VK8, 2.03 A), and Mt sMMOHred:MMOB (PDB ID 6VK4, 2.35 A). The two alphabetagamma protomers of sMMOH protein in the crystal are related by 2fold crystallographic symmetry
Names used: sMMO; soluble methane monooxygenase

Jones, J.C.; Banerjee, R.; Shi, K.; Semonis, M.M.; Aihara, H.; Pomerantz, W.C.K.; Lipscomb, J.D. Soluble methane monooxygenase component interactions monitored by 19F NMR (2021), Biochemistry, 60, 1995-2010 .
Organisms: Methylosinus trichosporium
Protein: A0A2D2D5X0, A0A2D2D0T8, mmoC (Q53563), A0A2D2D0X7 (MMOH, MMOR, MMOB, and MMOD)
Natural substrates and products: methane + NAD(P)H + H+ + O2 -> methanol + NAD(P)+ + H2O
Cofactors: FAD (in the 2Fe-2S cluster-containing reductase (MMOR)); NAD(P)H; [2Fe-2S]-center (in the 2Fe-2S cluster-containing reductase (MMOR))
Metals and ions: Fe (the sMMOH active site contains a dinuclear iron cluster, which serves to activate molecular oxygen for insertion into the C-H bond of methane)
KM: impact of the incorporation of 5-fluorotryptophan and BTFA on sMMO steady state and single-turnover kinetics
Function: soluble methane monooxygenase component interactions monitored by 19F NMR spectroscopy. Modeling for regulation in which the dynamic equilibration of MMOR and MMOB with sMMOH allows a transient formation of key reactive complexes that irreversibly pull the reaction cycle forward. The slow kinetics of exchange of the sMMOH:MMOB complex is proposed to prevent MMOR-mediated reductive quenching of the high-valent reaction cycle intermediate Q before it can react with methane; physiological function (soluble methane monooxygenase (sMMO) is a multicomponent metalloenzyme capable of catalyzing the conversion of methane to methanol at ambient temperature and pressure. The enzyme consists of three protein components: a 245 kDa (alphabetagamma)2 hydroxylase (sMMOH), a 38 kDa flavin adenine dinucleotide (FAD) and 2Fe-2S cluster-containing reductase (MMOR), and a 15 kDa cofactorless regulatory component (MMOB). The sMMOH active site contains a dinuclear iron cluster, which serves to activate molecular oxygen for insertion into the C-H bond of methane. The resting state of sMMOH contains a diferric cluster (Fe3+Fe3+, sMMOHox) in which the irons are bridged by two solvent (OH- or H2O) molecules in addition to the carboxylate of Glu144. sMMOHox can form a complex with MMOR and receive two electrons to form the diferrous cluster (Fe2+Fe2+, sMMOHred) in which Glu243 shifts to bridge the irons via one carboxylate oxygen, one bridging solvent is lost, and the bond to the second solvent is weakened. In this new configuration, the diiron cluster can bind O2 between the irons upon dissociation of the weakly bound solvent. But O2 binding is observed to be very slow in the absence of the regulatory component MMOB. Binding of MMOB effects a 1000fold increase in the rate constant for the O2 binding to the diiron cluster to form the first spectroscopically distinct intermediate of the reaction cycle, termed P*. One cause of the decreased rate of O2 binding in the sMMOH active site in the absence of MMOB is the near closure of the molecular tunnel that mediates the transit of O2 from the solvent. This bottleneck is relieved by conformational changes in both MMOB and sMMOHred when the sMMOHred:MMOB complex forms. A second cause of the low reactivity of O2 with sMMOHred is the position of the Glu209 ligand to the diiron cluster, which blocks the approach to the open iron coordination site. An angle change of this residue in the sMMOHred:MMOB complex exposes the site for O2 binding. The formation of intermediate P* is followed by a spontaneous formation of a peroxo-intermediate P, and finally, O-O bond cleavage to yield the reactive dinuclear Fe4+ intermediate Q. Q can react directly with methane to form methanol with the incorporation of one atom of oxygen sourced from O2. Intermediate Q is generated and stabilized by precisely coordinated sMMO protein component interactions. Regulation of electron transfer in the sMMO system, mechanism, modeling, detailed overview. MMOR causes both the N-terminal tail and the core region of MMOB to dissociate from sMMOH)
Variants: K15C (site-directed mutagenesis in the MMOB component); the two tryptophan residues in MMOB and the single tryptophan residue in MMOR are converted to 5-fluorotryptophan (5FW) by expression in defined media containing 5-fluoroindole. In addition, the mechanistically significant N-terminal region of MMOB is 19F-labeled by reaction of the K15C variant with 3-bromo-1,1,1-trifluoroacetone (BTFA). The 5FW and BTFA modifications cause minimal structural perturbation. Resonances from the 275 kDa complexes of sMMOH with 5FW-MMOB and BTFAK15C-5FW-MMOB are readily detected at 5 microM labeled protein concentration. This approach shows directly that MMOR and MMOB competitively bind to sMMOH with similar KD values, independent of the oxidation state of the sMMOH diiron cluster; W77F (site-directed mutagenesis in the MMOB component)
Subunits: trimer (soluble methane monooxygenase (sMMO) is a multicomponent metalloenzyme, all three sMMO protein components are: hydroxylase (MMOH), reductase (MMOR), and regulatory protein (MMOB), (alphabetagamma)2, 1 * 245000, hydroxylase (sMMOH), + 1 * 38000, flavin adenine dinucleotide (FAD) and 2Fe-2S cluster-containing reductase (MMOR) + 1 * 1000 cofactorless regulatory component (MMOB))
Molecular weight: 245000 Da (sMMO, (alphabetagamma)2)
Crystal structure: analysis of the cyrstal structure of the sMMOH:5FWMMOB complex (PDB ID 7M8Q) showing the interface region containing 5FW76 and 5FW77, and of the structure of the sMMOH:BTFA-K15C-5FW-MMOB complex (PDB ID 7M8R) interface region showing the relative position of the BTFA and 5FW 19F-labels
Cloning: plasmids encoding wild-type MMOB and W77F and K15C MMOB are transformed into Escherichia coli BL21(DE3) chemically competent cells
Names used: sMMO; soluble methane monooxygenase

Jones, J.C.; Banerjee, R.; Semonis, M.M.; Shi, K.; Aihara, H.; Lipscomb, J.D. X-ray crystal structures of methane monooxygenase hydroxylase complexes with variants of its regulatory component correlations with altered reaction cycle dynamics (2022), Biochemistry, 61, 21-33 .
Organisms: Methylosinus trichosporium
Protein: A0A2D2D5X0, A0A2D2D0T8, mmoC (Q53563), A0A2D2D0X7 (MMOH, MMOR, MMOB, and MMOD)
Natural substrates and products: methane + NAD(P)H + H+ + O2 -> methanol + NAD(P)+ + H2O
Cofactors: FAD; NAD(P)H
Function: malfunction (mutations in the core region of MMOB and in the N- and C-termini cause dramatic changes in the rate constants for steps in the sMMOH reaction cycle); significant conformational changes must be imparted within sMMOH by the binding of MMOB. Small-molecule tunnel analysis, overview; physiological function (full activity of soluble methane monooxygenase (sMMO) depends upon the formation of a 1:1 complex of the regulatory protein MMOB with each alpha subunit of the (alphabetagamma)2 hydroxylase, sMMOH)
Variants: H33A (site-directed mutagenesis, an N-terminal region variant, structure analysis); H5A (site-directed mutagenesis, an N-terminal region variant, structure analysis); construction of N- and C-terminal truncation variants. The dramatic effects of specific mutations on specific steps of the reaction cycle include the (i) retarding O2-binding (MMOB DELTA2-29 and V41R), (ii) uncoupling the O2-activation reaction from hydrocarbon oxidation (MMOB DELTA126-138), (iii) relaxing the size-selective entry of hydrocarbon substrates (Quad, DBL2), (iv) disrupting the quantum-tunneling nature of the HAT reaction of Q with methane (Quad), and (v) significantly increasing or decreasing the rate constants of reaction cycle steps (H33A, DBL1, DELTA126-138, H5A, V41R, and V39R). Effect of the MMOB variants on small-molecule access tunnels, overview; N107G/S109A/S110A/T111A (site-directed mutagenesis, mutations in the core region, termed the Quad variant, structure analysis); N107G/S110A (site-directed mutagenesis, a binary derivative of the Quad variant, termed DBL1. The DBL1 mutation in MMOB leads to a loss of the S110 hydrogen bond with N214 of the sMMOH alpha-subunit, structure analysis); S109A/T111A (site-directed mutagenesis, a binary derivative of the Quad variant, termed DBL2, structure analysis)
Crystal structure: crystallization of wild-type and mutant enzyme complexes by sitting drop vapour diffusion method, for the sMMOH:DBL2 and sMMOH:H5A proteins, 0.0015 ml of protein solution containing 0.06 mM sMMOH and 0.12 mM of either DBL2 or H5A in 100 mM MOPS buffer, pH 7.0, with 0.0015 ml cyrstallization solution containing 20% PEG 3350 and 0.2 M Na2HPO4, pH 8.8, equilibration against 0.5 ml of crystallization solution, 2-3 days at room temperature. For the sMMOH:DBL1 and sMMOH:H33A proteins, 0.0015 ml of protein solution containing 0.06 mM sMMOH and 0.12 mM of either DBL1 or H33A in 100 mM MOPS buffer, pH 7.0, with 0.0015 ml cyrstallization solution containing 21% PEG 3350 and 0.2 M Na2HPO4, pH 6.6, equilibration against 0.5 ml of crystallization solution, 2-3 days at room temperature, X-ray diffraction structure determination and analysis at 1.82-2.40 A resolution, structure modeling
Cloning: recombinant expression of His-tagged wild-type and mutant enzymes in Escherichia coli strain BL21(DE3)
Purification: recombinant His-tagged wild-type and mutant enzymes from Escherichia coli strain BL21(DE3) by nickel affinity chromatography
Names used: sMMO; soluble methane monooxygenase

Li, Y.; Wang, Y.; Lin, Z.; Wang, J.; He, Q.; Zhou, J. A novel methanotrophic co-metabolic system with high soluble methane monooxygenase activity to biodegrade refractory organics in pulping wastewater (2018), Biores. Technol., 256, 358-365 .
Organisms: Methylosinus trichosporium
Protein: A0A2D2D5X0, A0A2D2D0T8, mmoC (Q53563), A0A2D2D0X7 (MMOH, MMOR, MMOB, and MMOD)
Natural substrates and products: methane + NAD(P)H + H+ + O2 -> methanol + NAD(P)+ + H2O
Substrates and products: a colorimetric assay is adopted for the sMMO activity detection of biofilm
Cofactors: FAD; NAD(P)H
Variants: establishing of a methanotrophic co-metabolic system, built in the gcSBBR seeded by soil at a ventilation opening of coal mine in the presence of Cu2+, and seeded with sMMO in Methylosinus trichosporium OB3b and particulate methane monooxygenase (pMMO) in Methylocystis parvus in a biofilm, microbial community analyses and microbial 16S rRNA sequencing, and postulated pathway of methanotrophic co-metabolic system, overview. Six kinds of methanotrophs are detected from the seeded soil, namely, Methylocystis (0.29%), Methylocystaceae_unclassified (0.16%), Methylocystaceae_uncultured (0.04%) and Methylocaldum (0.14%), Methylococcaceae_unclassified (0.10%), Methylobacteriaceae_uncultured (0.04%), totally accounting for 0.77%
Temperature optimum: 30 °C (assay at)
Cloning: gene mmoX, quantitative RT-PCR enzyme expression analysis
Application: environmental protection (pulping wastewater still contains massive refractory organics after biotreatment, with high colority, low biodegradability, and lasting biotoxicity. To eliminate refractory organics in pulping wastewater, a methanotrophic co-metabolic system in a gas cycle Sequencing Batch Biofilm Reactor (gcSBBR) seeded by soil at a ventilation opening of coal mine is quickly built on the 92nd day. The removal rate of COD, colority and TOC is 53.28%, 50.59% and 51.60%, respectively. Analysis of 3D-EEM indicates that glycolated protein-like, melanoidin-like or lignocellulose-like, and humic acid-like decrease by 7.85%, 5.02% and 1.74%, respectively)
Names used: sMMO; soluble methane monooxygenase

Yamamoto, T.; Hasegawa, Y.; Iwaki, H. Identification and characterization of a novel class of self-sufficient cytochrome P450 hydroxylase involved in cyclohexanecarboxylate degradation in Paraburkholderia terrae strain KU-64 (2022), Biosci. Biotechnol. Biochem., 86, 199-208 .
Organisms: Paraburkholderia terrae, Paraburkholderia terrae KU-64
Substrates and products: cycloheptanecarboxylate + NADH + H+ + O2 -> trans-4-hydroxycycloheptane-1-carboxylate + NAD+ + H2O [Paraburkholderia terrae, Paraburkholderia terrae KU-64]; cyclohexanecarboxylate + NADH + H+ + O2 -> trans-4-hydroxycyclohexane-1-carboxylate + NAD+ + H2O [Paraburkholderia terrae, Paraburkholderia terrae KU-64]; cyclopentanecarboxylate + NADH + H+ + O2 -> trans-3-hydroxycyclopentane-1-carboxylate + NAD+ + H2O [Paraburkholderia terrae, Paraburkholderia terrae KU-64]; heptanoate + NADPH + H+ + O2 -> ? + NADP+ + H2O [Paraburkholderia terrae, Paraburkholderia terrae KU-64]; hexanoate + NADH + H+ + O2 -> ? + NAD+ + H2O [Paraburkholderia terrae, Paraburkholderia terrae KU-64]
Cofactors: FAD [Paraburkholderia terrae]; Ferredoxin [Paraburkholderia terrae]; NADH (NADH is largely preferred over NAPDH) [Paraburkholderia terrae]; NADPH (NADH is largely preferred over NAPDH) [Paraburkholderia terrae]; [2Fe-2S]-center [Paraburkholderia terrae]
KM: 0.011 mM for NADH (pH 7.4, temperature not specified in the publication) [Paraburkholderia terrae]; 0.015 mM for cycloheptanecarboxylate (pH 7.4, temperature not specified in the publication) [Paraburkholderia terrae]; 0.084 mM for cyclohexanecarboxylate (pH 7.4, temperature not specified in the publication) [Paraburkholderia terrae]; 0.21 mM for NADPH (pH 7.4, temperature not specified in the publication) [Paraburkholderia terrae]; 0.27 mM for Heptanoate (pH 7.4, temperature not specified in the publication) [Paraburkholderia terrae]; 0.33 mM for cyclopentanecarboxylate (pH 7.4, temperature not specified in the publication) [Paraburkholderia terrae]; 0.51 mM for hexanoate (pH 7.4, temperature not specified in the publication) [Paraburkholderia terrae]
kcat: 1.5 s-1 for Heptanoate (pH 7.4, temperature not specified in the publication) [Paraburkholderia terrae]; 3.5 s-1 for hexanoate (pH 7.4, temperature not specified in the publication) [Paraburkholderia terrae]; 4.8 s-1 for cycloheptanecarboxylate (pH 7.4, temperature not specified in the publication) [Paraburkholderia terrae]; 5.6 s-1 for cyclopentanecarboxylate (pH 7.4, temperature not specified in the publication) [Paraburkholderia terrae]; 15.9 s-1 for cyclohexanecarboxylate (pH 7.4, temperature not specified in the publication) [Paraburkholderia terrae]
kcat/KM: 5.5 mM-1 s-1 for Heptanoate (pH 7.4, temperature not specified in the publication) [Paraburkholderia terrae]; 6.9 mM-1 s-1 for hexanoate (pH 7.4, temperature not specified in the publication) [Paraburkholderia terrae]; 17.3 mM-1 s-1 for cyclopentanecarboxylate (pH 7.4, temperature not specified in the publication) [Paraburkholderia terrae]; 189 mM-1 s-1 for cyclohexanecarboxylate (pH 7.4, temperature not specified in the publication) [Paraburkholderia terrae]; 331 mM-1 s-1 for cycloheptanecarboxylate (pH 7.4, temperature not specified in the publication) [Paraburkholderia terrae]
Specific activity: 5.37 µmol/min/mg (pH 7.4, temperature not specified in the publication) [Paraburkholderia terrae]
Function: metabolism (enzyme is a self-sufficient cytochrome P450) [Paraburkholderia terrae]
Subunits: protein comprises a [2Fe-2S] ferredoxin domain, NAD(P)H-dependent FAD-containing reductase domain, FCD domain, and cytochrome P450 domain, in that order from the N terminus [Paraburkholderia terrae]
pH optimum: 7.4 [Paraburkholderia terrae]
Cloning: expression in Escherichia coli [Paraburkholderia terrae]
Names used: chcA [Paraburkholderia terrae]

Park, Y.; Yoo, H.; Song, M.; Lee, D.; Lee, S. Biocatalytic oxidations of substrates through soluble methane monooxygenase from Methylosinus sporium 5 (2018), Catalysts, 8, 582 .
Organisms: Methylosinus sporium, Methylosinus sporium 5, Methylosinus sporium ATCC 35069
Natural substrates and products: methane + NADH + H+ + O2 -> methanol + NAD+ + H2O [Methylosinus sporium, Methylosinus sporium 5, Methylosinus sporium ATCC 35069]
Substrates and products: benzene + NADH + H+ + O2 -> ? [Methylosinus sporium, Methylosinus sporium 5, Methylosinus sporium ATCC 35069]; dichloroethane + NADH + O2 -> ethanol + 2 Cl- + NAD+ + H2O [Methylosinus sporium, Methylosinus sporium 5, Methylosinus sporium ATCC 35069]; dichloropropane + NADH + O2 -> propanol + 2 Cl- + NAD+ + H2O [Methylosinus sporium]; heptane + NADH + O2 -> 1-heptanol + 2-heptanol + NAD+ + H2O [Methylosinus sporium]; enzyme sMMO shows oxidation ability of various substrates, including alkanes, alkenes, aromatics, heterocyclics, and chlorinated compounds [Methylosinus sporium, Methylosinus sporium 5, Methylosinus sporium ATCC 35069]; toluene + NADH + H+ + O2 -> ? [Methylosinus sporium, Methylosinus sporium 5, Methylosinus sporium ATCC 35069]
Cofactors: FAD (the FAD-containing domain MMOR-FAD consits of MMOR residues 97-343) [Methylosinus sporium]; NADH (NADH binds to the MMOR-FAD in MMOH to transfer hydride, and the conformational change of NADH-FAD generates charge transfer bands) [Methylosinus sporium]
Metals and ions: Fe (the presence of iron at the diiron active site is required for the catalytic activity of the sMMO) [Methylosinus sporium]
Inhibitors (-): Cu2+ [Methylosinus sporium]; other possible inhibitory enzymes, such as MMOD (orfY), can inhibit its activity in the soluble portion of cell lysates [Methylosinus sporium]; Ni2+ [Methylosinus sporium]; Zn2+ [Methylosinus sporium]
Specific activity: 494 µmol/min/mg (purified recombinant catalytic subunit MMOH, pH 7.5, 30°C) [Methylosinus sporium]
Function: evolution (enzyme sMMO belongs to the BMM superfamily) [Methylosinus sporium]; interaction analysis of sMMO subunits and structure-function analysis, detailed overview. Alterations of hydrogen bonding or solvent accessibility occur due to the conformational changes of isoalloxazine in FAD [Methylosinus sporium]; physiological function (in the enzyme complex of sMMO, Two molar equivalents of MMOB are necessary to achieve catalytic activities and oxidized a broad range of substrates including alkanes, alkenes, halogens, and aromatics. Optimal activities are observed at pH 7.5 for most substrates possibly because of the electron transfer environment in MMOR. The presence of iron at the diiron active site is required for the catalytic activity of the sMMO. Secretion of siderophores could be a defense mechanism of Methylosinus sporium strain 5 in growth condition of high bacterial concentrations and limited iron concentration. A possible explanation is that Methylosinus sporium strain 5 responds more sensitively than other type II methanotrophs because this methanotroph generates a brown-black pigment in response to a high cell:iron ratio. MMOR is an essential component for the catalytic cycle owing to its electron transfer abilities, which are accomplished by FAD-containing and [2Fe-2S] cluster ferredoxin domains to reduce diiron active sites in MMOH. NADH binds to the MMOR-FAD in MMOH to transfer hydride, and the conformational change of NADH-FAD generates charge transfer bands) [Methylosinus sporium]
Source tissue: cell culture (cultured in copper-limited NMS media) [Methylosinus sporium]
Variants: substitution of MMOB or MMOR from another type II methanotroph, Methylocystis species M, retains specific enzyme activities, demonstrating the successful cross-reactivity of Methylosinus sporium strain 5 [Methylosinus sporium]
Subunits: hexamer ((alphabetagamma)2, 1 * 59900, alpha-subunit, + 1 * 45200, beta-subunit, 1 * 19300, gamma-subunit, SDS-PAGE) [Methylosinus sporium]; the enzyme complex of sMMO is formed by different components, including hydroxylase (MMOH), regulatory (MMOB), and reductase (MMOR) [Methylosinus sporium]
pH optimum: 7.5 [Methylosinus sporium]
Temperature optimum: 30 °C (assay at) [Methylosinus sporium]
Cloning: quantitative expression analysis of subunits alpha, beta and gamma [Methylosinus sporium]
Purification: recombinant subunits from Escherichia coli strain BL21(DE3) by two different steps of anion exchange chromatography, and gel filtration [Methylosinus sporium]
Names used: sMMO [Methylosinus sporium]; soluble methane monooxygenase [Methylosinus sporium]

Lettau, E.; Zill, D.; Spaeth, M.; Lorent, C.; Singh, P.K.; Lauterbach, L. Catalytic and spectroscopic properties of the halotolerant soluble methane monooxygenase reductase from Methylomonas methanica MC09 (2022), ChemBioChem, 23, e202100592 .
Organisms: Methylomonas methanica, Methylomonas methanica MC09
Natural substrates and products: methane + NADH + H+ + O2 -> methanol + NAD+ + H2O [Methylomonas methanica, Methylomonas methanica MC09]
Substrates and products: the soluble methane monooxygenase receives electrons from NADH via its reductase MmoC for oxidation of methane. The NADH-dependent reductase MmoC produces only trace amounts of superoxide, but mainly hydrogen peroxide during uncoupled turnover reactions [Methylomonas methanica, Methylomonas methanica MC09]
Cofactors: FAD (the specific activity of MmoC is increased significantly by 20% in presence of 25 microM FAD, whereas addition of FMN does not improve activity confirming FAD as the prosthetic group) [Methylomonas methanica]; presence of a FAD and a [2Fe2S] cluster as its prosthetic group at the reductase MmoC component of the soluble methane monooxygenase complex. The MmMmoC prefers NADH instead of NADPH. No NADPH oxidation activity can be determined at 1 mM [Methylomonas methanica]; NADH (specific for) [Methylomonas methanica]
Metals and ions: NaCl (as a true halotolerant enzyme, MmoC still shows 50% of its specific activity at 2 M NaCl. Evaluation of salt tolerance for NADH-mediated reduction of benzyl viologen by MmoC at non-optima conditions, 23°C and pH 7.0) [Methylomonas methanica]
KM: 0.0116 mM for NADH (pH 7.2, 36°C) [Methylomonas methanica]
kcat: the MmoC-related turnover rate or the NADH:BV oxidoreductase activity is 4585/min with an apparent molecular weight of 37.9 kDa. The hydrogen peroxide production activity of MmMmoC is 0.14 U/mg, the turnover rate of 5.2/min [Methylomonas methanica]
Function: MmoC homology modeling using structure PDB ID 1KRH.1 and the crystal structure of the monomeric MMOH-MmoB complex from Methylococcus capsulatus (PDB ID 4GAM) as a templates [Methylomonas methanica]
Subunits: x * 37900, SDS-PAGE [Methylomonas methanica]
pH optimum: 7.2 [Methylomonas methanica]
Temperature optimum: 36 °C [Methylomonas methanica]
Names used: MmMmoC [Methylomonas methanica]; MmoC [Methylomonas methanica]; sMMO [Methylomonas methanica]; soluble methane monooxygenase [Methylomonas methanica]

Srinivas, V.; Banerjee, R.; Lebrette, H.; Jones, J.C.; Aurelius, O.; Kim, I.S.; Pham, C.C.; Gul, S.; Sutherlin, K.D.; Bhowmick, A.; John, J.; Bozkurt, E.; Fransson, T.; Aller, P.; Butryn, A.; Bogacz, I.; Simon, P.; Keable, S.; Britz, A.; Tono, K.; Kim, K.S.; Park, S.Y.; Lee, S.J.; Park, J.; Alonso-Mori, R.; Fu, F.u.l. High-resolution XFEL structure of the soluble methane monooxygenase hydroxylase complex with its regulatory component at ambient temperature in two oxidation states (2020), J. Am. Chem. Soc., 142, 14249-14266 .
Organisms: Methylosinus trichosporium
Protein: A0A2D2D5X0, A0A2D2D0T8, mmoC (Q53563), A0A2D2D0X7 (MMOH, MMOR, MMOB, and MMOD)
Natural substrates and products: methane + NADH + H+ + O2 -> methanol + NAD+ + H2O
Cofactors: FAD; NADH
Metals and ions: Fe (the enzyme uses a nonheme, oxygen-bridged dinuclear iron cluster in the active site)
Function: enzyme sMMO structural reorganization through subunits MMOH and MMOB including the dinuclear iron cluster, detailed overview; physiological function (soluble methane monooxygenase (sMMO) is a multicomponent metalloenzyme that catalyzes the conversion of methane to methanol at ambient temperature using a nonheme, oxygen-bridged dinuclear iron cluster in the active site. Structural changes in the hydroxylase component (sMMOH) containing the diiron cluster caused by complex formation with a regulatory component (MMOB) and by iron reduction are important for the regulation of O2 activation and substrate hydroxylation. The diiron cluster and the active site environment are reorganized by the regulatory protein component in order to enhance the steps of oxygen activation and methane oxidation. Although chemically reduced sMMOH can carry out the oxygenation chemistry alone, the reaction only proceeds at a physiologically relevant rate when sMMOH is complexed with MMOB. Many regulatory functions of MMOB have been discovered but its most important effects are to decrease the redox potential of the diiron cluster by 132 mV, accelerate O2 binding by 1000fold, increase the turnover number 150fold, and tune sMMOH to selectively bind and oxygenate methane over other more easily oxidized hydrocarbons)
Subunits: the sMMO enzyme consists of three protein components: a 245 kDa (alphabetagamma)2 hydroxylase (MMOH), a 37 kDa FAD and Fe2S2 cluster-containing reductase (MMOR), and a 15 kDa regulatory protein (MMOB). The active site is buried deep within sMMOH and contains an oxygen-bridged dinuclear FeIII cluster in which the irons are bridged by two hydroxo moieties and a carboxylate from Glu144. After reduction, the diiron cluster functions to activate O2 and insert an oxygen atom into a highly stable (105 kcal/mol bond dissociation energy) C-H bond of methane. Although chemically reduced sMMOH can carry out the oxygenation chemistry alone, the reaction only proceeds at a physiologically relevant rate when sMMOH is complexed with MMOB. Reduction of the diiron cluster causes a shift in the position of Glu243, a monodentate ligand to Fe2 in the diferric cluster. In the shifted position, Glu243 bridges Fe1 and Fe2 via one of its carboxylate oxygens, thereby directly displacing one of the bridging solvents. The second bridging solvent bond is weakened, which presumably allows facile displacement by O2 to begin the oxygen activation process; trimer (1 * 245000, alpha-subunitMMOH, + 1 * 37000, beta-subunit MMOR, + 1 * 15000, gamma-subunit MMOB)
Crystal structure: sMMOH:MMOB complex in fully oxidized and fully reduced states, sitting drop vapor diffusion method, mixing of 0.0225 ml of protein solution containing 0.053 mM sMMOH and 0.106 mM MMOB in 25 mM MOPS, pH 7.0, with 0.0075 ml of reservoir solution containing 100 mM HEPES/MOPS, pH 7.5, 30 mM NaI, 30 mM NaBr, 30 mM NaF, 20% v/v glycerol, 10% w/v PEG 4000, and 10 mM FeCl3, equilibration against 0.5 ml reservoir solution, 3 days at room temperature, X-ray diffraction structure determination and analysis at 1.95-2.9 A resolution. Microcrystals of the sMMOH:MMOB complex from Methylosinus trichosporium OB3b are serially exposed to X-ray free electron laser (XFEL) pulses, where the 35 fs duration of exposure of an individual crystal yields diffraction data before photoreduction-induced structural changes can manifest. Structural reorganization analysis. The position of Glu243 relative to Fe2 is shifted to the bridging position. Detailed method overview
Cloning: recombinant enzyme expression in Escherichia coli strain BL21(DE3)
Names used: sMMO; soluble methane monooxygenase

Schulz, C.E.; Castillo, R.G.; Pantazis, D.A.; DeBeer, S.; Neese, F. Structure-spectroscopy correlations for intermediate Q of soluble methane monooxygenase insights from QM/MM calculations (2021), J. Am. Chem. Soc., 143, 6560-6577 .
Organisms: Methylosinus trichosporium
Protein: A0A2D2D5X0, A0A2D2D0T8, mmoC (Q53563), A0A2D2D0X7 (MMOH, MMOR, MMOB, and MMOD)
Reaction and mechanism: methane + NAD(P)H + H+ + O2 = methanol + NAD(P)+ + H2O (reaction mechanism with transition states, MMOHred to MMOHox transitions for open cores of MMOHQ, detailed overview. The reactivity of the Fe(IV)=O unit is modulated by the ligand to the second iron)
Natural substrates and products: methane + NAD(P)H + H+ + O2 -> methanol + NAD(P)+ + H2O
Cofactors: FAD; NADH; NADPH
Metals and ions: Fe (Fe(IV) diiron complexes)
Function: structure-spectroscopy correlations for intermediate Q of soluble methane monooxygenase, QM/MM calculations. Modeling of the MMOH oxidative and reductive state, Moessbauer parameters and electronic structure of MMOHox. The selection of plausible models include the following: (1) bis-mu-oxo bridged cores, (2) mu-OepsilonGlu243 bridged diamond cores, inspired from the MMOHred structure, as suggested recently, (3) mu-oxo bridged open cores, and (4) mu-OepsilonGlu243 bridged open cores. Closed- and open-core conformations for the key intermediate in sMMO. Optimized cores of eight MOHQ models are analyzed for molecular structure and electronic structure
Names used: sMMO; soluble methane monooxygenase